Ras-related protein Rab-28
KEGG ortholog K07915
Symbol: RAB28

Diseases
  Cone-rod dystrophy and cone dystrophy (H00481)

Functional classification
  KEGG Orthology (KO) > Brite Hierarchies > Protein families: signaling and cellular processes > GTP-binding proteins
  GTP-binding proteins > Small (monomeric) G-proteins > Rab Family > Rab28

Genes in model organisms
  Homo sapiens (human): RAB28
  Mus musculus (house mouse): Rab28
  Caenorhabditis elegans (nematode): rab-28
  Rattus norvegicus (rat): Rab28
  Danio rerio (zebrafish): rab28

References
  Jensen VL et al. Whole-Organism Developmental Expression Profiling Identifies RAB-28 as a Novel Ciliary GTPase Associated with the BBSome and Intraflagellar Transport. PLoS Genet 12:e1006469 (2016) doi:10.1371/journal.pgen.1006469
